Organism: Homo sapiens

Regulation collected from pathway and interaction resources:
- CSNK2A1 (Casein kinase II subunit alpha) activates [this gene product] [PhosphoSite, SIGNOR; PMID 28827793, 30482149, 31661482]
- MAPK1 (Mitogen-activated protein kinase 1) acts on [this gene product] [PhosphoSite; PMID 31537385]
- MAPK3 (Mitogen-activated protein kinase 3) acts on [this gene product] [PhosphoSite, Sparser; PMID 31537385]
- Signalling regulators without a cited paper, each acts on [this gene product]: TRIM24 [PhosphoPoint]
- Phosphorylation at Ser153 by CSNK2A1 [PhosphoSite, SIGNOR; PMID 30482149]
- Phosphorylation at Ser163 by MAPK3 [PhosphoSite, Sparser; PMID 31537385]; MAPK1 [PhosphoSite]
- Binding partners, no direction known: EEF1A1 [HPRD, SPIKE; PMID 16169070]; PTPRC [BioGRID, HINT, HPRD, MPPI; PMID 7499298, 8537410, 9188717]

Intercellular roles and location: plasma membrane transmembrane, receptor, transmembrane, transmembrane predicted

Target: PTPRCAP
Identifier: Q14761
Protein name: Protein tyrosine phosphatase receptor type C-associated protein